Organism: Mus musculus

Receptors in cell-cell communication lists:
- Plscr4 (Phospholipid scramblase 4): listed by OmniPath ligrecextra

Ligand: Firrm
Protein name: FIGNL1-interacting regulator of recombination and mitosis